# MarR family transcriptional regulator, multiple antibiotic resistance protein MarR
KEGG ortholog K03712
Symbol: marR

[Functional classification]
  KEGG Orthology (KO) > Brite Hierarchies > Protein families: genetic information processing > Transcription factors
  Transcription factors > Prokaryotic type > Helix-turn-helix > MarR family

[Genes in model organisms]
  Escherichia coli K-12 MG1655: marR
  Pseudomonas aeruginosa PAO1: PA0253

[Cross-references]
  COG: COG1846

[References]
  Alekshun MN et al. Mutational analysis of MarR, the negative regulator of marRAB expression in Escherichia coli, suggests the presence of two regions required for DNA binding. Mol Microbiol 35:1394-404 (2000) doi:10.1046/j.1365-2958.2000.01802.x
  Ariza RR et al. Repressor mutations in the marRAB operon that activate oxidative stress genes and multiple antibiotic resistance in Escherichia coli. J Bacteriol 176:143-8 (1994) PMID:8282690
  Cohen SP et al. Genetic and functional analysis of the multiple antibiotic resistance (mar) locus in Escherichia coli. J Bacteriol 175:1484-92 (1993) PMID:8383113
